Pathway figure: Synthesis and Properties of Alpha-Mangostin and Vadimezan Conjugates with Glucoheptoamidated and Biotinylated 3rd Generation Poly(amidoamine) Dendrimer, and Conjugation Effect on Their Anticancer and Anti-Nematode Activities
Paper: Synthesis and Properties of α-Mangostin and Vadimezan Conjugates with Glucoheptoamidated and Biotinylated 3rd Generation Poly(amidoamine) Dendrimer, and Conjugation Effect on Their Anticancer and Anti-Nematode Activities. Joanna Markowicz, et al. Pharmaceutics. 2022 Mar;14(3):606. PMC8951109, S3

Caption: Synthesis pathway of PAMAM G3 dendrimer substituted with vadimezan, biotin and α-D-glucoheptono-1,4-lactone attached via amide bond: G32B12gh5V (a = 5, b = 2, c = 13, d = 12).
